MIR6797 (Homo sapiens): relations recorded in Comparative Toxicogenomics Database

MIR6797 is affected by benzo[a]pyrene [PMID 30157460]; chromium(6+) [PMID 35101437].